Ortholog: 23S rRNA (adenine2503-C2)-methyltransferase
KEGG ortholog K06941
Symbol: rlmN
EC: 2.1.1.192

Functional classification
- KEGG Orthology (KO) > Brite Hierarchies > Protein families: genetic information processing > Ribosome biogenesis
- Enzymes > 2. Transferases > 2.1  Transferring one-carbon groups > 2.1.1  Methyltransferases > 2.1.1.192  23S rRNA (adenine2503-C2)-methyltransferase
- Ribosome biogenesis > Prokaryotic type > rRNA modification factors > 23S rRNA modification factors

Genes in model organisms
- Arabidopsis thaliana (thale cress): AT1G60230, AT2G39670
- Escherichia coli K-12 MG1655: rlmN
- Bacillus subtilis subsp. subtilis 168: yloN
- Oryza sativa japonica (Japanese rice): 4326401, 4326553
- Pseudomonas aeruginosa PAO1: PA1839, PA3806
- Synechocystis sp. PCC 6803: sll0098

Cross-references
- COG: COG0820
- GO: 0070040

References
- Toh SM et al. The methyltransferase YfgB/RlmN is responsible for modification of adenosine 2503 in 23S rRNA. RNA 14:98-106 (2008) doi:10.1261/rna.814408
